Photoactivation of TGFB/SMAD signaling pathway ameliorates adult hippocampal neurogenesis in Alzheimer’s disease model
Photoactivation of TGFβ/SMAD signaling pathway ameliorates adult hippocampal neurogenesis in Alzheimer’s disease model. Xiaolei Wu, et al. Stem Cell Res Ther. 2021;12:345. PMC8196501, F8

Schematic representation for photoactivation of TGFβ/SMAD signaling pathway ameliorates adult hippocampal neurogenesis in Alzheimer’s disease model

Text mining of the figure suggests these Homo sapiens genes: LAP, SMAD1, SMAD5, SMAD9, SMAD4, SMAD2, SMAD3, DCX, GFAP
